MNXR197103: reaction in the MetaNetX namespace

Reaction: siroheme amide + 2 H(+) = Fe(2+) + siroamide
Mass and charge balanced.
Compounds:
- siroheme amide (MNXM1102187; seedM:cpd24958), C42H38FeN5O15, charge -7, SMILES C[C@@]1(CC(=O)[O-])C2=[N+]3C(=CC4=C(CC(=O)[O-])C(CCC(=O)[O-])=C5C=C6C(CCC(=O)[O-])=C(CC(=O)[O-])C7=C[C+]8N(C(=C2)[C@@H](CCC(=O)[O-])[C@]8(C)CC(N)=O)[Fe-2]3(N67)N54)[C@H]1CCC(=O)[O-]
- H(+) (MNXM1; mnx:PROTON), H, charge 1, SMILES [H+]
- Fe(2+) (MNXM1370983; chebi:29033), Fe, charge 2, SMILES [Fe+2]
- siroamide (MNXM1371104; metacycM:CPD-7907), C42H40N5O15, charge -7, SMILES C[C@@]1(CC(N)=O)/C2=C/C3=C(CC(=O)[O-])C(CCC(=O)[O-])=C(/C=C4\N=C(/C=C5\N/C(=C\C(=N2)[C@H]1CCC(=O)[O-])[C@@](C)(CC(=O)[O-])[C@@H]5CCC(=O)[O-])C(CC(=O)[O-])=C4CCC(=O)[O-])N3
EC numbers: 4.99.1.M1

The same reaction in each source database:
- MetaCyc RXN-8213: siroamide + Fe2+ => siroheme amide + 2 H+
